Reaction: D-galactose + Monogalactosyldiacylglycerol (1-(9Z,12Z,15Z)-octadecatrienoyl,2-(7Z,10Z,13Z)-hexadecatrienoyl, 18:3(9Z,12Z,15Z)/16:3(7Z,10Z,13Z)) = Digalactosyldiacylglycerol (1-(9Z,12Z,15Z)-octadecatrienoyl,2-(7Z,10Z,13Z)-hexadecatrienoyl, 18:3(9Z,12Z,15Z)/16:3(7Z,10Z,13Z)) + H2O
Not balanced or not checked.
Compounds:
- D-galactose (MNXM1108176; chebi:4139), C6H12O6, charge 0, SMILES OC[C@H]1OC(O)[C@H](O)[C@@H](O)[C@H]1O
- Monogalactosyldiacylglycerol (1-(9Z,12Z,15Z)-octadecatrienoyl,2-(7Z,10Z,13Z)-hexadecatrienoyl, 18:3(9Z,12Z,15Z)/16:3(7Z,10Z,13Z)) (MNXM146297; biggM:mgdg1839Z12Z15Z1637Z10Z13Z)
- Digalactosyldiacylglycerol (1-(9Z,12Z,15Z)-octadecatrienoyl,2-(7Z,10Z,13Z)-hexadecatrienoyl, 18:3(9Z,12Z,15Z)/16:3(7Z,10Z,13Z)) (MNXM146279; biggM:dgdg1839Z12Z15Z1637Z10Z13Z)
- H2O (WATER; mnx:WATER), H2O, charge 0, SMILES [H]O[H]

The same reaction in each source database:
- ModelSEED: H2O + Digalactosyldiacylglycerol (1-(9Z,12Z,15Z)-octadecatrienoyl,2-(7Z,10Z,13Z)-hexadecatrienoyl, 18:3(9Z,12Z,15Z)/16:3(7Z,10Z,13Z)) = Galactose + Monogalactosyldiacylglycerol (1-(9Z,12Z,15Z)-octadecatrienoyl,2-(7Z,10Z,13Z)-hexadecatrienoyl, 18:3(9Z,12Z,15Z)/16:3(7Z,10Z,13Z))

Names: digalactosyl-diacylglycerol galactohydrolase (18:3(9Z,12Z,15Z)/16:3(7Z,10Z,13Z)); R_DGDGGH1839Z12Z15Z1637Z10Z13Z

Source identifiers: ModelSEED rxn34912
MetaNetX MNXR180766
